Possible Homo sapiens genes, matched automatically to the figure's text: VLDLR, FFAR1, CTNNB1, ADAM17, VEGFA

Caption: Mechanisms underlying the development of subretinal neovascularization in VLDLR knockout mice.VLDLR deficiency results in reduced fatty acid uptake and activates Ffar-1, which inhibits cellular glucose uptake via GLUT1. Dual fuel deficiency leads to reduced synthesis of the key energy metabolism molecule α-ketoglutarate, which fails to activate PHD with oxygen, the enzyme that tags Hif1a for degradation by proline hydroxylation. This results in the stabilization of Hif1a and ultimately leads to increased levels of VEGFA. WNT pathway under ADAM 17 and PMA can accelerate the shedding of VLDLR into soluble fragments, which helps maintain the inhibition of the WNT pathway. In contrast, TAPI -1 and anoxia conditions can inhibit this shedding process, potentially leading to WNT pathway activation. VLDLR deficiency leads to the loss of inhibitory effects of soluble VLDLR fragments on the WNT pathway, which results in WNT pathway overactivation and subsequent upregulation of fibrotic factors such as CTGF. Ffar-1: Free Fatty Acid Receptor 1; GLUT1: Glucose Transporter 1; PHD: prolyl-hydroxylase dehydrogenase; VEGFA: Vascular Endothelial Growth Factor A, CTGF: Connective Tissue Growth Factor; ADAM 17: A disintegrin and metalloprotease 17; PMA: phorbol 12-myristate 13-acetate, TAPI -1: tumor necrosis factor alpha protease inhibitor 1
Paper: VLDLR: A Multifunctional receptor in diverse pathophysiological processes. Xinyu Wang, et al. Cell Commun Signal. 2026;24(NA). PMC13141332, F4
Pathway figure: Mechanisms underlying the development of subretinal neovascularization in VLDLR knockout mice
